hexadecasphinganine + octadecanoyl-CoA = N-octadecanoylhexadecasphinganine + CoA + H(+)
Rhea reaction RHEA:43044

Participants:
- hexadecasphinganine [hexadecasphinganine(1+)]: CHEBI:71009; formula C16H36NO2, charge 1; SMILES CCCCCCCCCCCCC[C@@H](O)[C@@H]([NH3+])CO
- octadecanoyl-CoA [stearoyl-CoA(4−)]: CHEBI:57394; formula C39H66N7O17P3S, charge -4; SMILES CCCCCCCCCCCCCCCCCC(=O)SCCNC(=O)CCNC(=O)[C@H](O)C(C)(C)COP(=O)([O-])OP(=O)([O-])OC[C@H]1O[C@@H](n2cnc3c(N)ncnc32)[C@H](O)[C@@H]1OP(=O)([O-])[O-]
- N-octadecanoylhexadecasphinganine [N-stearoylhexadecasphinganine]: CHEBI:82811; formula C34H69NO3, charge 0; SMILES CCCCCCCCCCCCCCCCCC(=O)N[C@@H](CO)[C@H](O)CCCCCCCCCCCCC
- CoA [coenzyme A(4−)]: CHEBI:57287; formula C21H32N7O16P3S, charge -4; SMILES CC(C)(COP(=O)([O-])OP(=O)([O-])OC[C@H]1O[C@@H](n2cnc3c(N)ncnc32)[C@H](O)[C@@H]1OP(=O)([O-])[O-])[C@@H](O)C(=O)NCCC(=O)NCCS
- H(+) [hydron]: CHEBI:15378; formula H, charge 1; SMILES [H+]
Reaction SMILES (left to right): CCCCCCCCCCCCC[C@@H](O)[C@@H]([NH3+])CO.CCCCCCCCCCCCCCCCCC(=O)SCCNC(=O)CCNC(=O)[C@H](O)C(C)(C)COP(=O)([O-])OP(=O)([O-])OC[C@H]1O[C@@H](N2C=NC3=C2N=CN=C3N)[C@H](O)[C@@H]1OP(=O)([O-])[O-]>>CCCCCCCCCCCCCCCCCC(=O)N[C@@H](CO)[C@H](O)CCCCCCCCCCCCC.CC(C)(COP(=O)([O-])OP(=O)([O-])OC[C@H]1O[C@@H](N2C=NC3=C2N=CN=C3N)[C@H](O)[C@@H]1OP(=O)([O-])[O-])[C@@H](O)C(=O)NCCC(=O)NCCS.[H+]
Status: approved, chemically balanced.
Specific form of: hexadecasphinganine + a fatty acyl-CoA = N-acylhexadecasphinganine + CoA + H(+) (RHEA:44692); a sphingoid base + octadecanoyl-CoA = an N-octadecanoyl-sphingoid base + CoA + H(+) (RHEA:61476)

Enzymes curated in Swiss-Prot (5 proteins, 3 organisms):
- Homo sapiens (Human): CERS1, Ceramide synthase 1 (P27544; physiological direction left-to-right; experimental; PMID:23530041); CERS4, Ceramide synthase 4 (Q9HA82; physiological direction left-to-right; experimental; PMID:23530041)
- Bos taurus (Bovine): CERS4, Ceramide synthase 4 (Q5E9R6; physiological direction left-to-right; by similarity)
- Mus musculus (Mouse): Cers1, Ceramide synthase 1 (P27545; physiological direction left-to-right; by similarity); Cers4, Ceramide synthase 4 (Q9D6J1; physiological direction left-to-right; by similarity)

Literature: PMID:23530041
